EC 1.14.13.76: taxane 10beta-hydroxylase (BRENDA)
Synonyms: 5-alpha-taxadienol-10-beta-hydroxylase, cytochrome P450 reductase, NADPH:cytochrome P450 reductase, oxygenase, taxane 10beta-mono-, taxa-4(20),11-dien-5alpha-yl acetate 10beta-hydroxylase, taxadien-5alpha-yl-acetate 10beta-hydroxylase, taxane 10beta-hydroxylase, taxane 10beta-monooxygenase, taxoid 10beta-hydroxylase, THY10b, Tm10BH